Pathway figure: The Metabolic Fate of Fatty Acid Hydroperoxides.Fatty acid hydroperoxides [only the 13(S)-hydroperoxy derivative of linolenic acid is shown] are channeled into seven distinct pathways for oxylipin biosynthesis
Paper: The Crystal Structure of Arabidopsis thaliana Allene Oxide Cyclase: Insights into the Oxylipin Cyclization Reaction. Eckhard Hofmann, et al. Plant Cell. 2006 Nov;18(11):3201-3217. PMC1693953, F1

Caption: The Metabolic Fate of Fatty Acid Hydroperoxides.Fatty acid hydroperoxides [only the 13(S)-hydroperoxy derivative of linolenic acid is shown] are channeled into seven distinct pathways for oxylipin biosynthesis. The committed steps are catalyzed by AOS for JA biosynthesis, divinylether synthase for the formation of divinyl ethers, lipoxygenase for the formation of keto polyunsaturated fatty acids (PUFAs), hydroperoxide reductase in the formation of hydroxy PUFAs, epoxyalcohol synthase and peroxygenase resulting in epoxy hydroxy PUFAs, and hydroperoxide lyase for the production of leaf aldehydes (green leaf volatiles). In the AOS branch, the Vick and Zimmerman pathway for JA biosynthesis is shown. 13-LOX, 13-lipoxygenase; OPR3, 12-oxophytodienoate reductase 3. Figure adapted from and .
